# centrin-4
KEGG ortholog K25390
Symbol: CETN4

[Functional classification]
KEGG Orthology (KO) > Brite Hierarchies > Protein families: signaling and cellular processes > Cilium and associated proteins
Cilium and associated proteins > Primary cilia and associated proteins > Other primary cilia associated proteins

[Genes in model organisms]
Mus musculus (house mouse): Gm7094, Cetn4
Rattus norvegicus (rat): Cetn4

[References]
Gavet O et al. Centrin4p, a novel mammalian centrin specifically expressed in ciliated cells. Mol Biol Cell 14:1818-34 (2003) PMID:12802058
